MNXR179507: RXN-7740

Reaction: Pheophorbide a + 2 O2 = Red chlorophyll catabolite
Not balanced or not checked.
Compounds:
- Pheophorbide a (MNXM1364549; seedM:cpd18004), C35H35N4O5, charge -1, SMILES CC=C1C(C)=C2/C=C3\N=C(C4=C(C(=O)OC)C(=O)C5=C4NC(=C5C)/C=C4\N=C(/C=C/1N2)C(C)=C4CC)[C@@H](CCC(=O)[O-])[C@@H]3C
- O2 (MNXM735438; chebi:15379), O2, charge 0, SMILES O=O
- Red chlorophyll catabolite (MNXM736918; seedM:cpd18005), C35H37N4O7, charge -1, SMILES C=CC1=C(C)C(/C=C2\[NH+]=C(C3=C4[N-]/C(=C\C5=C(CC)C(C)=C(C=O)N5)C(C)=C4C(O)=C3C(=O)OC)[C@@H](CCC(=O)[O-])[C@@H]2C)NC1=O

The same reaction in each source database:
- ModelSEED rxn30927 (RXN-7740; reac_975): 2 O2 + Pheophorbide a = Red chlorophyll catabolite
